Protein: CAMK4 (calcium/calmodulin dependent protein kinase IV)
Organism: Homo sapiens
Source: PhosphoSitePlus regulatory sites
Protein type: EC 2.7.11.17; KINASE; Kinase, protein; Protein kinase, CAMK; Protein kinase, Ser/Thr (non-receptor)
UniProt: Q16566

Modified sites with a known effect (6):
- S12 phosphorylation: TVPSCSAsSCSSVTA | process: transcription, altered | PMID 8702940
- S13 phosphorylation: VPSCSASsCSSVTAS | process: transcription, altered | PMID 8702940
- T57 O-GlcNAc: SELGRGAtSIVYRCK | domain Pkinase | function: phosphorylation | note: reduce phosphorylation at CAMK4-T200 | PMID 19506079
- S58 O-GlcNAc: ELGRGATsIVYRCKQ | domain Pkinase | function: phosphorylation | note: reduce phosphorylation at CAMK4-T200 | PMID 19506079
- S189 O-GlcNAc: KIADFGLsKIVEHQV | domain Pkinase | function: enzymatic activity, inhibited | note: reduced GlcNAcylation levels by 70% | PMID 19506079
- T200 phosphorylation: EHQVLMKtVCGTPGY | domain Pkinase | function: molecular association, regulation; enzymatic activity, induced | process: transcription, induced; transcription, altered | protein binding: OGA (disrupted) | PMID 15143065; 15769749; 19506079; 8702940
